# (S)-cis-N-methylstylopine,[reduced NADPH---hemoprotein reductase]:oxygen oxidoreductase (14-hydroxylating)
KEGG reaction R04700

Equation
(S)-cis-N-Methylstylopine + [Reduced NADPH---hemoprotein reductase] + Oxygen <=> Protopine + [Oxidized NADPH---hemoprotein reductase] + H2O

Compounds
- H2O (C00001, H2O)
- Oxygen (C00007, O2)
- [Reduced NADPH---hemoprotein reductase] (C03024)
- [Oxidized NADPH---hemoprotein reductase] (C03161)
- Protopine (C05189, C20H19NO5)
- (S)-cis-N-Methylstylopine (C06163, C20H20NO4)

Substrate-product pairs
- Protopine / (S)-cis-N-Methylstylopine (RC01007)

Pathways
- Isoquinoline alkaloid biosynthesis (map00950)
- Metabolic pathways (map01100)
- Biosynthesis of secondary metabolites (map01110)

Modules
- Sanguinarine biosynthesis, (S)-reticuline => sanguinarine (M00945)

Enzymes
- methyltetrahydroprotoberberine 14-monooxygenase (EC 1.14.14.97)

Orthologs
- methyltetrahydroprotoberberine 14-monooxygenase (CYP82N4, K21692)
